MNXR131312: carboxylesterase

Reaction: 3'-D-Valyl-floxuridine (MNXM166048) + H2O (WATER) = floxuridine (MNXM6122) + D-valine (MNXM8512)
Not balanced or not checked.
Compounds:
- 3'-D-Valyl-floxuridine (MNXM166048; sabiorkM:27712)
- H2O (WATER; mnx:WATER), H2O, charge 0, SMILES [H]O[H]
- floxuridine (MNXM6122; chebi:60761), C9H11FN2O5, charge 0, SMILES O=C1NC(=O)N([C@H]2C[C@H](O)[C@@H](CO)O2)C=C1F
- D-valine (MNXM8512; chebi:74338), C5H11NO2, charge 0, SMILES CC(C)[C@@H]([NH3+])C(=O)[O-]
EC numbers: 3.1.1.1 (carboxylesterase)

The same reaction in each source database:
- SABIO-RK 12422: H2O + 3'-D-Valyl-floxuridine = D-Valine + 5-Fluorodeoxyuridine
